# cdc13

Organism: Schizosaccharomyces pombe
Source: Gene Ontology annotations (PomBase)

Activated targets (1):
- cdc2 (SPBC11B10.09), cyclin-dependent protein kinase Cdk1/Cdc2: target of cyclin-dependent protein serine/threonine kinase activator activity, genetic interaction, PMID 2569363; target of cyclin-dependent protein serine/threonine kinase activator activity, mutant phenotype, during or as part of positive regulation of G2/M transition of mitotic cell cycle, PMID 32084401

Regulator gene: SPBC582.03, G2/M B-type cyclin Cdc13
